MNXR133579: methylamine dehydrogenase (amicyanin)

Reaction: Reduced acceptor + 7-Aminoheptanal + NH4(+) = 1,7-diaminoheptane + Acceptor + H2O
Not balanced or not checked.
EC numbers: 1.4.9.1 (methylamine dehydrogenase (amicyanin))

The same reaction in each source database:
- SABIO-RK 7957: H2O + Acceptor + 1,7-Diaminoheptane = NH3 + Reduced acceptor + 7-Aminoheptanal
